MON2
Type: protein
Organism: Homo sapiens
Identifier: Q7Z3U7
Protein name: Protein MON2 homolog

Targets:
MON2 is a component of ATP9A-DOP1B-MON2, golgi transporter complex (complex). PMID 30213940
MON2 is a component of DOP1A-MON2, golgi-endosome traffic complex (complex). PMID 31324770